MNXR171435: reaction in the MetaNetX namespace

Reaction: NADH (MNXM10) + H(+) (MNXM1) + O2 (MNXM735438) + 4beta-hydroxymethyl-4alpha-methylzymosterol (MNXM747275) = 4beta-formylmethyl-4alpha-methyl-5alpha-cholesta-8,24-dien-3beta-ol (MNXM747276) + NAD(+) (MNXM8) + 2 H2O (WATER)
Mass and charge balanced.
Compounds:
- NADH (MNXM10; chebi:57945), C21H27N7O14P2, charge -2, SMILES NC(=O)C1=CN([C@@H]2O[C@H](COP(=O)([O-])OP(=O)([O-])OC[C@H]3O[C@@H](N4C=NC5=C4N=CN=C5N)[C@H](O)[C@@H]3O)[C@@H](O)[C@H]2O)C=CC1
- H(+) (MNXM1; mnx:PROTON), H, charge 1, SMILES [H+]
- O2 (MNXM735438; chebi:15379), O2, charge 0, SMILES O=O
- 4beta-hydroxymethyl-4alpha-methylzymosterol (MNXM747275; chebi:143572), C29H48O2, charge 0, SMILES CC(C)=CCC[C@@H](C)[C@H]1CC[C@H]2C3=C(CC[C@]12C)[C@@]1(C)CC[C@H](O)[C@](C)(CO)[C@@H]1CC3
- 4beta-formylmethyl-4alpha-methyl-5alpha-cholesta-8,24-dien-3beta-ol (MNXM747276; chebi:143573), C29H46O2, charge 0, SMILES CC(C)=CCC[C@@H](C)[C@H]1CC[C@H]2C3=C(CC[C@]12C)[C@@]1(C)CC[C@H](O)[C@](C)(C=O)[C@@H]1CC3
- NAD(+) (MNXM8; chebi:57540), C21H26N7O14P2, charge -1, SMILES NC(=O)C1=CC=C[N+]([C@@H]2O[C@H](COP(=O)([O-])OP(=O)([O-])OC[C@H]3O[C@@H](N4C=NC5=C4N=CN=C5N)[C@H](O)[C@@H]3O)[C@@H](O)[C@H]2O)=C1
- H2O (WATER; mnx:WATER), H2O, charge 0, SMILES [H]O[H]

The same reaction in each source database:
- MetaCyc RXN-20113: 4beta-hydroxymethyl-4alpha-methyl-5alpha-cholesta-8,24-dien-3beta-ol + NADH + dioxygen + H+ => 4beta-formyl-4alpha-methyl-5alpha-cholesta-8,24-dien-3beta-ol + NAD+ + 2 H2O
- Rhea 60076: 4beta-hydroxymethyl-4alpha-methylzymosterol + NADH + O2 + H(+) = 4beta-formylmethyl-4alpha-methyl-5alpha-cholesta-8,24-dien-3beta-ol + NAD(+) + 2 H2O
